Reaction: H2O + N-Acetyl-Ala-Ala-Ala-Lys-p-nitrophenylalanyl-Ala-Ala-amide <-> p-Nitrophenylalanyl-Ala-Ala-amide + N-Acetyl-Ala-Ala-Ala-Lys (SABIO-RK)

Penicillium janthinellum: penicillopepsin (EC 3.4.23.20), pepA (P78735). Source: Penicillopepsin-JT2, a recombinant enzyme from Penicillium janthinellum and the contribution of a hydrogen bond in subsite S3 to k(cat) (PMID 10850809).
  H2O + N-Acetyl-Ala-Ala-Ala-Lys-p-nitrophenylalanyl-Ala-Ala-amide => p-Nitrophenylalanyl-Ala-Ala-amide + N-Acetyl-Ala-Ala-Ala-Lys; rate law Michaelis-Menten; recombinant; pH 5, 24.95 °C; Km(N-Acetyl-Ala-Ala-Ala-Lys-p-nitrophenylalanyl-Ala-Ala-amide) 0.00046 M, concentration(unknown compound) 0.0005 to 0.3 mg/ml, kcat 34 s^-1
  N-Acetyl-Ala-Ala-Ala-Lys-p-nitrophenylalanyl-Ala-Ala-amide + H2O => p-Nitrophenylalanyl-Ala-Ala-amide + N-Acetyl-Ala-Ala-Ala-Lys
  H2O + N-Acetyl-Ala-Ala-Ala-Lys-p-nitrophenylalanyl-Ala-Ala-amide => N-Acetyl-Ala-Ala-Ala-Lys + p-Nitrophenylalanyl-Ala-Ala-amide